Enzyme: MARK2
Organism: Homo sapiens
Modification: phosphorylation
Protein name: Serine/threonine-protein kinase MARK2

Substrates and sites (the sources may list a subunit or partner of the modifying enzyme):
ARHGEF2: Ser143 [PhosphoSite]; Ser172 [PhosphoSite]; Ser186 [PhosphoSite]; Ser885 [PhosphoSite]; Ser886 [HPRD, PhosphoSite, REACH, SIGNOR, phosphoELM; PMID 22072711]; Ser959 [PhosphoSite]; Ser960 [HPRD, PhosphoSite, REACH, RLIMS-P, SIGNOR; PMID 22072711]
BAIAP2: Ser366 [HPRD, PhosphoSite, REACH, SIGNOR, Sparser, phosphoELM; PMID 21282462]
CRTC2: Ser274 [dbPTM; PMID 18626018]
DLG4: Ser561 [PhosphoSite]
EIF2S1: Ser52 [PhosphoSite, Sparser; PMID 33705388]
FEZ1: Ser58 [PhosphoSite, REACH; PMID 28930676]
HDAC4: Ser246 [HPRD, PhosphoSite, phosphoELM]
HDAC5: Ser259 [PhosphoSite]; Ser260 [HPRD, PhosphoSite, phosphoELM]
HDAC7: Ser155 [PhosphoSite, SIGNOR, Sparser; PMID 16980613, 32818796]; Ser194 [HPRD, PhosphoSite, phosphoELM]
KIF13B: Ser1381 [PhosphoSite, REACH, SIGNOR, Sparser, dbPTM; PMID 20194617, 24244223]; Ser1410 [PhosphoSite, REACH, SIGNOR, Sparser, dbPTM; PMID 20194617, 24244223, 17525332, 19690332]
KSR1: Ser406 [REACH, SIGNOR, Sparser; PMID 22206009, 31481497]
MAP4: Ser941 [HPRD, PhosphoSite, phosphoELM]; Ser1073 [HPRD, PhosphoSite, phosphoELM]
MAPT: Ser262 [PhosphoSite]; Ser267 [SIGNOR; PMID 10090741]; Ser293 [PhosphoSite]; Ser324 [PhosphoSite, SIGNOR; PMID 10090741]; Ser355 [SIGNOR; PMID 10090741]; Ser356 [PhosphoSite]; Ser597 [HPRD, PhosphoSite, phosphoELM]; Ser691 [HPRD, PhosphoSite]
MARK2: Ser400 [PhosphoSite]
PARD3: Ser144 [HPRD, PhosphoSite, phosphoELM]; Ser873 [HPRD, PhosphoSite, SIGNOR, phosphoELM; PMID 22883624]
PINK1: Thr313 [PhosphoSite, REACH, SIGNOR; PMID 29255601, 22238344]
RAB11FIP1: Ser234 [PhosphoSite, SIGNOR; PMID 28396819]
RAB11FIP2: Ser227 [PhosphoSite, REACH, SIGNOR, Sparser, dbPTM; PMID 16775013, 21143914, 22553350, 26792722]
RNF41: Ser254 [PhosphoSite, REACH, RLIMS-P; PMID 24259665]
TNK1: Ser502 [SIGNOR; PMID 34504101]
UTRN: Ser1258 [PhosphoSite, REACH, RLIMS-P, SIGNOR; PMID 19945424]